Drug: Ethacridine (INN)
KEGG drug D07924
Also called: Ophosept (TN)

## Properties
  Formula: C15H15N3O
  Exact mass: 253.1215
  Mol weight: 253.30

## Efficacy
  Antiseptic, Disinfectant

## Comment
  Acridine derivative
  Chemical structure group: DG00186

## Cross-references
  CAS: 442-16-0
  PubChem: 96024619
  LigandBox: D07924
  NIKKAJI: J2.045A
